Category: Nasal septal epithelium
Organism: Homo sapiens
Source: UniProt tissue, tissue

Members (2):
- BPIFB1, BPIFB3